Pathway: phosphatidylglycerol biosynthesis
Organism: Sodalis glossinidius (strain morsitans)

Class: Phospholipid metabolism

Sub-pathway: phosphatidylglycerol from CDP-diacylglycerol
Step 1 of 2: CDP-diacylglycerol--glycerol-3-phosphate 3-phosphatidyltransferase, gene pgsA (SG1172), UniProt Q2NTS8, EC 2.7.8.5
  a CDP-1,2-diacyl-sn-glycerol + sn-glycerol 3-phosphate = a 1,2-diacyl-sn-glycero-3-phospho-(1'-sn-glycero-3'-phosphate) + CMP + H(+) [RHEA:12593]
  Location: Cell inner membrane; Multi-pass membrane protein
  Evidence for the pathway: by sequence model
